Sulconazole (INN)
KEGG drug D08535

Properties
* Formula: C18H15Cl3N2S
* Exact mass: 396.0022
* Mol weight: 397.75

Efficacy
* Antifungal, Ergosterol biosynthesis inhibitor

Targets
* sterol 14alpha-demethylase

Pathways of the targets
* Steroid biosynthesis (ko00100)

Class
* Antifungal
* DG01883  Imidazole antifungal

Classification
* Anatomical Therapeutic Chemical (ATC) classification > D DERMATOLOGICALS > D01 ANTIFUNGALS FOR DERMATOLOGICAL USE > D01A ANTIFUNGALS FOR TOPICAL USE > D01AC Imidazole and triazole derivatives > D01AC09 Sulconazole
* Risk category of Japanese OTC drugs > Second-class OTC drugs > Inorganic and organic chemicals > Sulconazole
* Drug groups > Antifungal > DG01883  Imidazole antifungal > DG00366  Sulconazole
* Antimicrobials > Antifungals > Ergosterol biosynthesis inhibitor > Imidazole

Comment
* Imidazole derivative
* Same as: C08076
* ATC code: D01AC09
* Chemical structure group: DG00366
* Product (DG00366): D00886<JP/US>

Cross-references
* CAS: 61318-90-9
* PubChem: 96025220
* LigandBox: D08535
* NIKKAJI: J244.995A
